# mRNA N(3)-methylcytidine methyltransferase METTL8
KEGG ortholog K24975
Symbol: METTL8
EC: 2.1.1.-

Functional classification
- KEGG Orthology (KO) > Brite Hierarchies > Protein families: genetic information processing > Messenger RNA biogenesis
- Messenger RNA biogenesis > Eukaryotic type > mRNA processing factors > Other processing factors

Genes in model organisms
- Homo sapiens (human): METTL8
- Mus musculus (house mouse): Mettl8
- Rattus norvegicus (rat): Mettl8
- Danio rerio (zebrafish): mettl8

References
- Xu L et al. Three distinct 3-methylcytidine (m(3)C) methyltransferases modify tRNA and mRNA in mice and humans. J Biol Chem 292:14695-14703 (2017) PMID:28655767
